Caption: KEGG nitrogen metabolism pathway with EC gene numbers and enzymes in different groups highlighted in three colors. The green color represents group C, whereas pink and purple colors represent the group T1 and T2, respectively. The differential abundance for KEGG nitrogen metabolism function was analyzed using DESeq2 and the significant difference in the EC is marked with red asterik. C, control group (no replacement of concentrate with oat brewery waste); T1, test group 1 where oat brewery waste was replaced the equal proportion of concentrate (w/w) and constituted 20% of the total diet; T2, test group 2 where oat brewery waste replaced the equal proportion of concentrate (w/w) and constituted 30% of the total diet
Paper: Effect of replacing concentrate diet with oat brewery waste on enteric methane emissions, nutrients intake, digestibility and compositional and functional abundances of rumen microbiota in growing male sheep. Vedant Jayeshkumar Prajapati, et al. Front Microbiol. 2026 Jan 27;17(NA). PMC12886344, F9
Pathway figure: KEGG nitrogen metabolism pathway with EC gene numbers and enzymes in different groups highlighted in three colors
